Anthocyanin extract from Lycium ruthenicum enhanced production of biomass and polysaccharides during submerged fermentation of Agaricus bitorquis (Quél.) Sacc. Chaidam
Anthocyanin extract from Lycium ruthenicum enhanced production of biomass and polysaccharides during submerged fermentation of Agaricus bitorquis (Quél.) Sacc. Chaidam. Shan Wu, et al. Bioprocess Biosyst Eng. 2021;44(11):2303-2313. PMC8463342, F8

Differentially expressed genes (yellow boxes) and down-regulated genes (green boxes) of ABSC involved in the gluconeogenesis/glycolytic metabolic pathway during growth in medium with or without LRM anthocyanidin extract
